Collectin-43 (gene CL43, UniProt P42916, BMDBP01617, locus 28q18)

Organism: Bos taurus
Type: enzyme
General function: Carbohydrate transport and metabolism
Specific function: Lectin that binds to various sugars: mannose = ManNAc > fucose > GlcNAc > glucose = maltose > galactose > lactose > GalNAc. Could play a role in immune defense.

Associated metabolites
D-Glucose; D-Galactose; D-Maltose; D-Mannose; L-Fucose; Alpha-Lactose; N-Acetylgalactosamine; N-Acetyl-D-glucosamine; Calcium